MNXR148277: limonoate-D-ring-lactone lactonohydrolase

Reaction: 2 H(+) (MNXM1) + limonoate (MNXM4034) = Limonoate D-ring-lactone (MNXM732271) + H2O (WATER)
Mass and charge balanced.
Compounds:
- H(+) (MNXM1; mnx:PROTON), H, charge 1, SMILES [H+]
- limonoate (MNXM4034; chebi:57763), C26H32O10, charge -2, SMILES CC1(C)O[C@@H](CC(=O)[O-])[C@]2(CO)[C@H]3CC[C@@](C)([C@@H](O)C4=COC=C4)[C@@]4(O[C@@H]4C(=O)[O-])[C@]3(C)C(=O)C[C@@H]12
- Limonoate D-ring-lactone (MNXM732271; keggC:C16717), C26H32O9, charge 0, SMILES CC1(C)O[C@@H](CC(=O)O)[C@]2(CO)[C@H]3CC[C@@]4(C)[C@H](C5=COC=C5)OC(=O)[C@H]5O[C@]54[C@]3(C)C(=O)C[C@@H]12
- H2O (WATER; mnx:WATER), H2O, charge 0, SMILES [H]O[H]
EC numbers: 3.1.1.36 (limonin-D-ring-lactonase)

The same reaction in each source database:
- KEGG R03624 (limonoate-D-ring-lactone lactonohydrolase): Limonoate D-ring-lactone + H2O <=> Limonoate
- ModelSEED rxn39411 (Limonoate-D-ring-lactone lactonohydrolase): H2O + Limonoate D-ring-lactone = H+ + Limonoate
